VPS41: pathway-derived functional interactions
Reactome functional interaction network. Organism: Homo sapiens.

- VPS41 is functionally linked, without direction, to [same complex] VPS11, VPS16, VPS18, VPS33A, VPS33B, VPS39, VPS45.